Class: G protein-coupled receptor

Ligands:
1. Approved drug: cortisol (binding; pKd 7.9; human; PMID 40253912)

Target: GPR33
Family: Class A Orphans with no pharmacology
Genes: human GPR33; mouse Gpr33; rat Gpr33-ps1